kif5aa (ZFIN:ZDB-GENE-070912-141)
Organism: Danio rerio
Type: Gene Ontology causal activity model

Annotated activities:
- kif5aa acts causally upstream of or within axonal transport of mitochondrion [PMID 25355224]
- kif5aa acts causally upstream of or within neuron projection maintenance [PMID 25355224]